Pimeloyl-CoA biosynthesis in Methanococcus aeolicus (strain ATCC BAA-1280 / DSM 17508 / OCM 812 / Nankai-3)

Class: Metabolic intermediate metabolism

Sub-pathway: pimeloyl-CoA from pimelate
Step 1 of 1: 6-carboxyhexanoate--CoA ligase, gene bioW (Maeo_1420), UniProt A6UWX4, EC 6.2.1.14
  heptanedioate + ATP + CoA = 6-carboxyhexanoyl-CoA + AMP + diphosphate [RHEA:14781]
  Cofactors: Mg(2+)
  Evidence for the pathway: by sequence model
